# SFPQ
Organism: Homo sapiens

Complexes listed under this subunit:
LMX1B/SFPQ/PSPC1 complex: LMX1B, SFPQ, PSPC1 [SIGNOR]
TOP1-PSF-P54 complex: TOP1, SFPQ, NONO [CORUM, Compleat; PMID 9756848]
p54(nrb)-PSF-matrin3 complex: SFPQ, MATR3, NONO [CORUM, Compleat; PMID 11525732]
SFPQ-PSPC1 RNA-binding complex: SFPQ, PSPC1 [ComplexPortal, PDB; PMID 22416126, 14755292, 35886974; PDB:5WPA, PDB:5wpa]
NONO/SFPQ: SFPQ x2, NONO x2 [CORUM, Compleat, ComplexPortal, PDB, SIGNOR, hu.MAP3; PMID 22416126, 14755292, 35886974, 15590677; PDB:7lrq, PDB:7pu5, PDB:6wmz, PDB:6WMZ]
SFPQ RNA-binding homodimer: SFPQ x2 [ComplexPortal, PDB; PMID 32034402, 22416126, 14755292, 35886974; PDB:4wii, PDB:7sp0, PDB:6owj, PDB:4WII, PDB:6OWJ, PDB:4wik, PDB:4WIJ, PDB:6NCQ]